The AAA-ATPase, Bcs1 (Bcs1) Family (TC 3.A.28)

Transporter Classification Database family. Class 3: Primary Active Transporters; subclass 3.A: P-P-bond-hydrolysis-driven transporters. Superfamily: AAA-ATPase Superfamily. 5 transport systems.

3.A.28.1.1  The mitochondrial chaperone (Wagener et al., 2011). Some proteins require completion of folding before translocation across a membrane into another cellular compartment, but the permeability barrier of the membrane should not be compromised. Kater et al. 2020 presented the structure of Saccharomyces cerevisiae Bcs1, an AAA-ATPase of the inner mitochondrial membrane. Bcs1 facilitates the translocation of the Rieske protein, Rip1, which requires folding and incorporation of a 2Fe-2S cluster before translocation and subsequent integration into the bc1 complex (TC# 3.D.3). Bcs1 assembles into an exclusively heptameric homo-oligomer, with each protomer consisting of an amphipathic transmembrane helix, a middle domain and an ATPase domain. Together they form two aqueous vestibules, the first being accessible from the mitochondrial matrix and the second positioned in the inner membrane, with both separated by the seal-forming middle domain. On the basis of this unique architecture, Kater et al. 2020 proposed an airlock-like translocation mechanism for folded Rip1.
  Example: Bcs1 of Saccharomyces cerevisiae (P32839) [Fungi]
  Substrates: protein
  Protein: BCS1 (P32839) - Mitochondrial chaperone BCS1 - Saccharomyces cerevisiae (strain ATCC 204508 / S288c) (Baker's yeast) - 1 TMS - Mitochondrion inner membrane / Single-pass membrane protein
  Structures: 6SH3, 6SH4, 6SH5
  PMIDs: 1327750, 9169867, 8599931, 14562106, 17287358
  Pfam: PF00004, PF08740

3.A.28.1.2  The mycorrhiza-induced mitochondrial AAA-ATPase, Bsc1
  Example: Bsc1 of Laccaria bicolor (B0DYA3) [Fungi]
  Protein: B0DYA3 - Mycorrhiza-induced mitochondrial AAA ATPase BSC1 - Laccaria bicolor (strain S238N-H82 / ATCC MYA-4686) (Bicoloured deceiver) - 1 TMS
  PMIDs: 18322534
  Pfam: PF00004, PF08740

3.A.28.1.3  AAA-ATPase of 514 aas and one or two N-terminal TMSs, AATP1 or ASD.
  Example: ATPase, ASD, of Arabidopsis thaliana
  Protein: AATP1 (Q9FLD5) - AAA-ATPase ASD, mitochondrial - Arabidopsis thaliana (Mouse-ear cress) - 3 TMS - Mitochondrion membrane / Single-pass membrane protein

3.A.28.1.4  AAA-ATPase of 475 aas and 1 or 2 N-terminal TMSs.
  Example: ATPase of Arabidopsis thaliana (Mouse-ear cress)
  Protein: At1g43910 (Q9LP11) - AAA-ATPase At1g43910 - Arabidopsis thaliana (Mouse-ear cress) - 3 TMS - Membrane / Single-pass membrane protein

3.A.28.1.5  AAA-ATPase, Bcs1 or Bcs1L of 419 aas and 2 or 3 TMSs. Bcs1 is a chaperone necessary for the assembly of mitochondrial respiratory chain complex III. It plays an important role in the maintenance of mitochondrial tubular networks, respiratory chain assembly and formation of the LETM1 complex 1 (Tamai et al. 2008).
  Example: Bcs1 of Homo sapiens
  Protein: BCS1L (Q9Y276) - Mitochondrial chaperone BCS1 - Homo sapiens (Human) - 1 TMS - Mitochondrion inner membrane / Single-pass membrane protein